Data on one enzyme class from the literature (BRENDA) (part 3 of 8)
Reaction: L-tryptophan + tetrahydrobiopterin + O2 = 5-hydroxy-L-tryptophan + 4a-hydroxytetrahydrobiopterin
Source tissue in Homo sapiens: carcinoma cell [Hosoda 1977]; brain (TPH2) [Walther 2003a]; gut (TPH1) [Walther 2003a]; pineal gland (TPH1) [Walther 2003a]; spleen (TPH1) [Walther 2003a]; thymus (TPH1) [Walther 2003a]; fibroblast (dermal) [Slominski 2003]; keratinocyte [Slominski 2003]; melanocyte (in vivo predominantly localized to normal and malignant melanocytes) [Slominski 2003]; melanoma cell [Slominski 2003]; skin [Slominski 2003]; squamous cell carcinoma cell [Slominski 2003]; brain [McKinney 2005, Wilson 2008, Scheuch 2007, Reuter 2008, Canli 2008, Cichon 2008, Gizatullin 2008, Reuter 2007, Lenicov 2007, Matthes 2010]; cell culture [Hasegawa 2005, Winge 2007, Ogawa 2006, Hong 2007]; neuron (expressed predominantly in serotonergic neurons) [Zhang 2006]; midbrain [Gacek 2008]; neuron (serotonergic) [Gacek 2008]; brain stem (raphe nuclei) [Lin 2007]; IMR-32 cell [Lin 2007]; SH-SY5Y cell [Lin 2007]; SHP-77 cell (human small cell lung carcinoma cell line, SHP-77 cells preferentially express TPH1 over TPH2 mRNA) [Scheuch 2007]; amygdala [Canli 2008]; striatum [Canli 2008]; hypothalamus [Porter 2008, Clark 2008]; HEK-293 cell [Murphy 2008, Lenicov 2007]; TPH1 is found in the periphery and pineal gland whereas TPH2 is expressed specifically in the central nervous system [Kuhn 2007]; brain mainly TPH2 [Nakamura 2007]; brain TPH1 is expressed predominantly during the late developmental stage in the brain [Nakamura 2007]; gut TPH2 [Nakamura 2007]; TPH1 mRNA is mainly expressed in the pineal gland and the periphery [Nakamura 2007]; TPH2 mRNA is preferentially expressed in the brain and in the peripheral myenteric neurons in the gut [Nakamura 2007]; neuron [Nakamura 2007, Zill 2007]; pineal gland TPH1 [Nakamura 2007]; brain (expression of TPH2) [Lim 2007]; neuron (serotonergic, expression of TPH2) [Lim 2007]; pons (expression of TPH2) [Lim 2007]; brain (in raphe nuclei, in lateral hypothalamic nuclei and in pineal body) [Clark 2008]; frontal cortex [Clark 2008]; analysis of TPH2 expression in brain tissues, overview [Clark 2008]; brain (dorsal and median raphe nuclei, in the dorsal raphe nucleus there are more serotonin neurons and more neuronal TPH2 expression postmortem in depressed suicides. Depressed suicides have 26.5% more TPH2 grain density per neuron in the DRN compared with matched controls) [Bach-Mizrachi 2008]; brain stem (expression analysis) [Bach-Mizrachi 2008]; neuron (TPH2, serotonergic neurons) [Bach-Mizrachi 2008]; amygdala (expression of the native truncated mutant TPH2) [Haghighi 2008]
Source tissue in Homo sapiens: brain (specific expression of isozyme TPH2) [Haghighi 2008]; brain stem (expression of the native truncated mutant TPH2) [Haghighi 2008]; hippocampus (expression of the native truncated mutant TPH2) [Haghighi 2008]; neuron (neural isozyme TPH2) [Haghighi 2008]; prefrontal cortex (expression of the native truncated mutant TPH2) [Haghighi 2008]; central nervous system [Zill 2007]; BeWo cell [Laurent 2017]; capillary of fetus [Laurent 2017]; decidual cell [Laurent 2017]; extravillous cytotrophoblast [Laurent 2017]; HIPEC-65 cell [Laurent 2017]; HTR-8 cell [Laurent 2017]; HTR8/SVneo cell [Laurent 2017]; JEG-3 cell [Laurent 2017]; PBMC cell [Laurent 2017]; placenta [Laurent 2017]; primary cell culture [Laurent 2017]; syncytiotrophoblast [Laurent 2017]; trophoblast [Laurent 2017]; villous cytotrophoblast [Laurent 2017]; BON-1 cell [Petrassi 2017]; colon [Coyle 2016]; enteric nervous system [Coyle 2016]; serotonergic neuron [Coyle 2016]
Post-translational modification in Homo sapiens: phosphoprotein (TPH1 is phosphorylated by cAMP-dependent protein kinase A) [McKinney 2005]; phosphoprotein (TPH2 is phosphorylated by cAMP-dependent protein kinase A) [McKinney 2005]; phosphoprotein (TPH2 is phosphorylated by protein kinase A at Ser19 and Ser104, and by Ca2+/calmodulin dependent protein kinase II at Ser19, phosphorylation at Ser19 activates TPH2 by about 30%, Ser19 is phosphorylated to a stoichiometry of up to 50% in HEK-293 cells expressing TPH2, overview, in vivo phosphorylation in transiently transfected HEK-293 cells occurs with Ser19 phosphorylation stoichiometry of maximally 0.5 mol of phosphate/mol of enzyme subunit in resting cells, which is increasable by cell activation with okadaic acid, overview) [Winge 2008]; phosphoprotein (phosphorylation of TPH2 at Ser19 by calmodulin-dependent protein kinase II activates the enzyme) [Kuhn 2007]
Variants in Homo sapiens: F313W (N-terminal truncated enzyme) [McKinney 2001]; F313W F313W mutant shows no preference for tryptophan over phenylalanine as a substrate [Daubner 2002]; delta1-150 (deletion of the N-terminal regulatory domain. Increased solubility when expressed in Escherichia coli.) [Hasegawa 2005]; delta1-150/421-444 (deletion of the N-terminal regulatory domain and the C-terminal tetramerisation domain. Increased solubility when expressed in Escherichia coli. The mutant protein shows a 2fold increase of the Km for L-tryptophan and a 3fold decrease of the Km for (6R)-L-erythro-5,6,7,8-tetrahydrobiopterin) [Hasegawa 2005]; effects of TPH2 mutations on their heterologous expression levels, solubility, thermal stability, secondary structure, and catalytic properties, overview [Winge 2007]; P449R (reduced thermal stability compared to the wild-type enzyme) [Winge 2007]; P449R (site-directed mutagenesis, the TPH2 genetic variant, shows comparable catalytic activity (Vmax) and solubility relative to the wild type, but has decreased thermal stability) [Winge 2007]; R441H (reduced solubility compared to the wild-type enzyme and reduced thermal stability. The mutant shows a 2fold lower Km for (6R)-L-erythro-5,6,7,8-tetrahydrobiopterin) [Winge 2007]; R441H (site-directed mutagenesis, the TPH2 genetic variant, shows had decreased activity, solubility and stability compared to the wild-type enzyme) [Winge 2007]; C164A/G170A (mutations represent differences between the human and chimpanzee enzyme, activity similar to wild-type) [Hong 2007]; C164A/G170A/Q468R (mutations represent differences between the human and chimpanzee enzyme and a polymorphism at position 468 present in chimpanzees but not in humans. 1.4fold activity compared to wild-type) [Hong 2007]; G703T and C218A are naturally occuring polymorphisms, genotyping of TPH1 and TPH2 in correlation to alcohol abuse, overview [Gacek 2008]; A218C (a naturally occuring polymorphism associated with borderline personality disorder diagnosis, but not with suicidal behaviour, genotyping, overview) [Wilson 2008]; screening for TPH2 polymorphisms in Han Chinese subjects, genotyping, haplotype frequency and association analysis, naturally occuring polymorphisms of TPH2 are A90G in the 5'-UTR of exon 1, C2755A in exon 2, C10662T in intron 4, G26270A in intron 5, G33775A in intron 6, G40237A in exon 7, A83610T in exon 9, and G93329A in the 3'-UTR of exon 11, overview [Lin 2007]; S104A (site-directed mutagenesis of a phosphorylation site, the mutant is similarly activated by protein 14-3-3 as the wild-type enzyme) [Winge 2008]
Variants in Homo sapiens: S104E (site-directed mutagenesis of a phosphorylation site, the mutant is not activated by protein 14-3-3 in contrast to the wild-type enzyme) [Winge 2008]; S19A (site-directed mutagenesis of a phosphorylation site, the mutant is similarly activated by protein 14-3-3 as the wild-type enzyme) [Winge 2008]; S19E (site-directed mutagenesis of a phosphorylation site, the mutant is not activated by protein 14-3-3 in contrast to the wild-type enzyme) [Winge 2008]; S306A (site-directed mutagenesis of a putative phosphorylation site) [Winge 2008]; S306E (site-directed mutagenesis of a putative phosphorylation site) [Winge 2008]; S99A (site-directed mutagenesis of a putative phosphorylation site) [Winge 2008]; S99E (site-directed mutagenesis of a putative phosphorylation site) [Winge 2008]; polymorphism rs11178997 of the TPH2 promoter significantly reduces TPH2 transcriptional activity by 7% in SHP-77 cells. In contrast, no significant differences in promoter activity are observed for the G- and T-alleles of rs4570625. Reduced binding of the transcription factor POU3F2, i.e. Brn-2 or N-Oct-3, to the A-allele occur with the polymorphism rs11178997, while overexpression of POU3F2 results in a robust activation of the TPH2 promoter by about 2.7fold, functional assays of TPH2 regulatory region variants, overview [Scheuch 2007]; genotyping of TPH2 in depressive patients, the single nucleotide polymorphisms rs4448731 and rs4641527 significantly predict suicide, along with cluster B personality disorders and family history of suicide, overview [Lopez de Lara 2007]; the naturally occuring functional promoter polymorphism TPH2-703 G/T of the tryptophan hydroxylase 2 gene is involved in prefrontal and parietal regions are activated during working memory tasks, genotype groups of the -703 G/T: a significantly stronger activation of the TT genotype carriers in BA 6, BA 46, and BA 40 is visible in contrast to the GTand GG groups, no significant differences between the genotype groups with respect to age or gender, overview [Reuter 2008]; additive effects of serotonin transporter and tryptophan hydroxylase-2 gene variation on neural correlates of affective processing, isolation and analysis of a serotonergic gene polymorphism related to brain affective processing is the tryptophan hydroxylase-2 gene TPH2, TPH2 rs4570625 genotyping, behavioural phenotypes, overview [Canli 2008]; determination of several common and rare genetic variations, single nucleotide polymorphisms, in the TPH2 gene, e.g. of rs11178997 in the 5'-associated haplotype block, through a sequential sequencing and SNP-based genotyping, contribution of TPH2 genetic variability to the aetiology of bipolar affective disorder, BPAD, phenotypes, overview [Cichon 2008]
Variants in Homo sapiens: P206S a naturyll occuring rare, non-synonymous single nucleotide polymorphism rs17110563 showing significant association with bipolar disorder, reduced thermal stability and solubility of the mutated enzyme compared to the wild-type enzyme [Cichon 2008]; determination and analysis of TPH2 polymorphisms rs10748185, rs2129575, rs1386495, rs1386494, and rs7305115 in terms of genotype, allele, and haplotype-based associations, neither single marker nor haplotype-based analysis shows significant associations between TPH2 and MD, genotyping, in this particular group of stress-induced depression patients TPH1 appears to be more relevant to MD pathogenesis than TPH2, overview [Gizatullin 2008]; genotyping, in a particular group of stress-induced depression patients isozyme TPH1 appears to be more relevant to MD pathogenesis than isozyme TPH2, overview [Gizatullin 2008]; A218C (interaction between gene TPH1 218Ato C or rs1800532 polymorphism and gender in determining plasma TRP whereby presence of the 218C allele, in women, is associated with markedly reduced plasma tryptophan levels, overview) [Porter 2008]; construction of a chimeric protein HA-TPH2-(1-41)-TPH1 composed of the first 41 amino acids of TPH2 appended to the N terminus of TPH1, the expression level of the chimeric protein is significantly decreased compared with TPH1 in HEK-293 and PC-12 cell lines and is more similar to that of TPH2 [Murphy 2008]; gene TPH2, screening for naturally occuring polymorphisms associated with behavioural properties, e.g. attention, and intelligence, overview [Reuter 2007]; construction of various deletion mutants of TPH2: DN44, DC17, DC19,and DC51. Removal of 44 amino acids from the N-terminus of TPH2 results in a 3-4fold increased Vmax, which indicates a strong inhibitory function of this part on the enzymes activity. Deletion mutants DC17, DC19and DC51, which lack the putative C-terminal leucine zipper tetramerization domain, exist as monomeric enzymes [Tenner 2007]; S19A (site-directed mutagenesis, the mutant is not phpsphorylated by calmodulin-dependent protein kinase II and not activates, but basal activity and catalytic function is unaltered) [Kuhn 2007]; A779C naturally occuring polymorphism in intron 7 of TPH1 is associated with alcoholic offenders [Nakamura 2007]; genotyping of naturally occuring single nucleotide polymorphisms of TPH2 in brain tissues, identification of 27 mutations, the mutations causing allelicexpression imbalance are associated with depressiona nd suicide, overview [Lim 2007]
Variants in Homo sapiens: a naturally occuring mutation in exon 6, g.22879A-G, a single nucleotide polymorphism, causes truncation of the enzyme to the native short form of brain-specific isozyme TPH2, which causes impaired serotonin transmission and depression, phenotype, overview [Haghighi 2008]; single nucleotide polymorphism, linkage disequilibrium, and haplotype studies on 353 alcohol-dependent patients of whom 102 individuals have a history of at least one suicide attempt and 305 healthy controls with 20 single nucleotide polymorphisms covering the entire gene region of TPH2. Neither single single nucleotide polymorphism nor haplotype analysis detect significant associations with alcohol dependence and/or suicidal behavior among alcohol-dependent patients, overview [Zill 2007]; determination and analysis of single nucleotide polymorphisms in Japanese subjects, rs10741734, rs211102, rs10488683, rs9633898, rs1800532 and rs4537731, genotyping, analysis of correlations with schizophrenia in a case-control association study, and meta-analysis, no significant associations between the polymorphisms or haplotypes of TPH1 and schizophrenia in the Japanese subjects, but possible involvement of the TPH1 218A allele in susceptibility to schizophrenia, overview [Watanabe 2007]; naturally occuring single nucleotide polymorphisms rs4570625, rs1386494, rs10897346 and rs1487278 are associated with major depression and the patients carrying these mutations respond to therapy, determination of clinical and molecular predictors, overview [Tzvetkov 2008]; R441H (a naturally occuring single nucleotide polymorphism) [Tzvetkov 2008]; A218C is a naturally occuring polymorphism in TPH1, genotyping in Korean population with major depressive disorder patients, remission rate to citalopram treatment was worse in MDD subjects with the TPH1 A/A and A/C genotypes than in those with the TPH1 C/C genotype, overview [Ham 2007]; A328V moderate loss-of-function effects in the catalytic and oligomerization domains [McKinney 2009]; D479E moderate loss-of-function effects in the catalytic and oligomerization domains [McKinney 2009]; L36P properties affecting the regulatory domain are indistinguishable from the wild-type, severe alterations in secondary structure [McKinney 2009]; L36V properties affecting the regulatory domain are indistinguishable from the wild-type [McKinney 2009]; specific activity is decreased for all mutations in the catalytic and oligomerization domains of TPH2. All TPH2 mutants appear to be more soluble in HEK-293 cells than in Escherichia coli, all variants are expressed as intact fusion proteins at high levels in Escherichia coli and are cleaved by tobacco etch virus protease [McKinney 2009]
Variants in Homo sapiens: P206S moderate loss-of-function effects in the catalytic and oligomerization domains, severe alterations in secondary structure, reduced stability [McKinney 2009]; R303W has severely reduced solubility and is completely inactive, alteration in net charge [McKinney 2009]; R441H moderate loss-of-function effects in the catalytic and oligomerization domains, alteration in net charge [McKinney 2009]; R55C properties affecting the regulatory domain are indistinguishable from the wild-type, alteration in net charge [McKinney 2009]; S41Y properties affecting the regulatory domain are indistinguishable from the wild-type [McKinney 2009]; R441H (naturally occuring missense mutation) [Matthes 2010]
Subunits in Homo sapiens: tetramer (4 * 50000, recombinant pineal enzyme, SDS-PAGE) [Kowlessur 1999]; tetramer (4 * 58500, TPH1) [McKinney 2005]; tetramer (4 * 68500, TPH2) [McKinney 2005]; tetramer (4 * 59000, gel filtration and SDS-PAGE) [Hasegawa 2005]; tetramer (structure molecular modelling of TPH2 wild-type and mutants) [Winge 2007]; tetramer [Tenner 2007]; x * 13000, SDS-PAGE [Zhang 2016]; homodimer [Tidemand 2016]
Molecular weight in Homo sapiens: 50000 Da (4 * 50000, recombinant pineal enzyme, SDS-PAGE) [Kowlessur 1999]; 200000 Da (recombinant pineal enzyme, gel filtration) [Kowlessur 1999]; 58500 Da (4 * 58500, TPH1) [McKinney 2005]; 68500 Da (4 * 68500, TPH2) [McKinney 2005]; 234000 Da (TPH1, gel filtration) [McKinney 2005]; 274000 Da (TPH2, gel filtration) [McKinney 2005]; 59000 Da (SDS-PAGE) [Hasegawa 2005]; 236000 Da (gel filtration) [Hasegawa 2005]; 240300 Da (gel-filtration) [Winge 2007]; 97000 Da (SDS-PAGE, maltose-binding protein fusion protein) [Ogawa 2006]; 36100 Da (catalytic domain of TPH1, gel filtration) [Windahl 2009]; 36200 Da (catalytic domain of TPH2, gel filtration) [Windahl 2009]
pH optimum in Homo sapiens: 6.4 (in the presence of 0.2 mM Fe2+ and 2-mercaptoethanol) [Hosoda 1977]; 6.8 (in the presence of 0.2 mM Fe2+, without 2-mercaptoethanol) [Hosoda 1977]; 7.2 (in the presence of 35.5 mM 2-mercaptoethanol) [Hosoda 1977]; 7.6 (without 2-mercaptoethanol and Fe2+) [Hosoda 1977]; 7 (assay at) [Winge 2007, Winge 2008]; 7.5 (assay at) [Tenner 2007]; 7.4 (assay at) [Kuhn 2007]
Temperature optimum in Homo sapiens: 30 °C (assay at) [Winge 2007, Winge 2008, Tenner 2007]; 37 °C (assay at) [Kuhn 2007]
Thermal stability in Homo sapiens: 40 °C (melting temperature) [Tidemand 2016]
Stability in Homo sapiens: tryptophan and glycerol stabilize [McKinney 2004]; The half-life of the protein is 30 min at 37°C, while the N-terminal and the N- and C-terminal truncated mutants exhibit half-lives of 203 min and 147 min, respectively [Hasegawa 2005]; high-affinity binding of purified PKA-phosphorylated TPH2 bound to the 14-3-3 proteins gamma , epsilon and BMH1 causes increased enzyme stability [Winge 2008]; 3-amino-2-benzyl-7-nitro-4-(2-quinolyl)-1,2-dihydroisoquinolin-1-one strongly stabilizes the protein during denaturation by heat. Half-denaturation temperature increases from 55.5°C to 64.4°C in the presence of 0.1 mM 3-amino-2-benzyl-7-nitro-4-(2-quinolyl)-1,2-dihydroisoquinolin-1-one. [Calvo 2010]; in the presence of L-Phe, the enzyme dimer displays significantly increased half-life [Tidemand 2016]
Storage in Homo sapiens: 4°C, under N2, 2 months, no loss of activity [Hosoda 1977]; 4°C, under O2, 48 h, 90% loss of activity [Hosoda 1977]; -80°C [Windahl 2009]
Crystal structure in Homo sapiens: modeled structure based on the known crystal structures of phenylalanine hydroxylase and tyrosine hydroxylase [Martinez 2001]; sitting drop vapor diffusion method, X-ray crystal structure of a truncated functional form of enzyme (DELTANH102-DELTACOOH402) with the bound cofactor analogue 7,8-dihydro-L-biopterin [Wang 2002]; compound 4-(4-amino-6-[[(1R)-1-naphthalen-2-ylethyl]amino]-1,3,5-triazin-2-yl)-L-phenylalanine co-crystallized with TPH1 [Jin 2009]
Cloning in Homo sapiens: expression in Escherichia coli [Kowlessur 1999]; expression of full-length and N-terminal truncated enzyme in Escherichia coli [McKinney 2001]; TPH1, expression in Escherichia coli [McKinney 2005]; TPH2, expression in Escherichia coli [McKinney 2005]; expression in escherichia coli and Pichia pastoris, His-Patch-thioredoxin-TPH, 6His-TPH or as a fusion protein with maltose-binding protein [McKinney 2004]; expression in Escherichia coli BL21-CodonPlus(DE3)-RIL as His-tag fusion protein [Hasegawa 2005]; expression as maltose-binding protein fusion protein in Escherichia coli [Winge 2007]; gene tph2, expression of TPH2 wild-type and mutants in Escherichia coli and in HEK-293 cells [Winge 2007]; expression as maltose-binding protein fusion protein in Escherichia coli BL21 (DE3) [Ogawa 2006]; expression in HeLa cells [Hong 2007]; TPH1 and TPH2 genotyping [Gacek 2008]; genotyping of borderline personality disorder patients and healthy persons [Wilson 2008]; gene TPH1, DNA and amino acid sequence determination and analysis, genotyping in Han Chinese subjects [Lin 2007]; gene TPH2, DNA and amino acid sequence determination and analysis, genotyping in Han Chinese subjects [Lin 2007]; expression of wild-type and mutant isozymes TPH2 in Escherichia coli as His-tagged enzyme, and of wild-type TPH2 in HEK-293 cells [Winge 2008]; TPH2, DNA and amino acid sequence determination and analysis, genotyping [Lopez de Lara 2007]; gene TPH2, DNA and amino acid sequence determination and analysis of wild-type and mutant genes, genotyping, overview [Canli 2008]; gene TPH2, DNA and amino acid sequence determination and analysis, genotyping, overview [Cichon 2008]; gene TPH2, DNA and amino acid sequence determination and analysis, genotyping [Gizatullin 2008]; gene TPH1 genotyping of female and male Caucasian patients with major depression [Porter 2008]; gene TPH2, DNA and amino acid sequence determination, identification of a transcription element in the TPH2 promoter, a bipartite variant interrupted by a 6-base insertion, that resembles the binding motif for RE-1 silencer of transcription, i.e. REST, also known as NRSF transcription factor, permutations of the motif reveal considerable flexibility in the juxtaposition of the two halves of bipartite NRSE, expressionin rat C6-glioma cells, quantitative reverse transcription-PCR expression analysis, sequence comparisons [Patel 2007]; genes TPH1 and TPH2, expression analysis, overview, expression of wild-type TPH1 and TPH2 in rat PC-12 cells, in vitro transcription and translation using reticulocyte lysate, the TPH2 extended N-terminal domain plays a role in modulating the enzyme expression, expression of mutant HA-TPH2-(1-41)-TPH1 in HEK-293 amd PC-12 cells, the expression level of the chimeric protein is significantly decreased compared with TPH1 in both cell lines and is more similar to that of TPH2, the N-terminal regulatory determinant is transferable, overview [Murphy 2008]
Cloning in Homo sapiens: expression of wild-type isozyme TPH1 in COS7 cells [Tenner 2007]; expression of wild-type isozyme TPH2, and of TPH2 deletion mutants in COS7 cells [Tenner 2007]; expression of GST-tagged TPH2 in Escherichia coli [Kuhn 2007]; expression in RN46A cells, transcriptional activity of the rat TPH2 promoter, overview [Lenicov 2007]; isozyme TPH1, DNA and amino acid sequence determination and analysis, TPH1 is located on chromosome 11, expression analysis [Nakamura 2007]; isozyme TPH2, DNA and amino acid sequence determination and analysis, TPH2 is on chromosome 12, expression analysis [Nakamura 2007]; expression analysis of wild-type and mutant enzymes in brain samples [Lim 2007]; DNA and amio acid sequence determination and analysis of short and long isozymes TPH2, expression analysis in brain [Haghighi 2008]; gene TPH2 is located on chromosome 12q15 comprising 11 exons, DNA and amino acid determination and analysis, genotyping of a population of alcohol-dependent patients of Caucasian origin from southern Germany [Zill 2007]; gene TPH1, genotyping in Japanese population of healthy persons and shizophrenia patients [Watanabe 2007]; gene TPH2 located on the long arm of chromosome 12 at 12q21.1, DNA and amino acid sequence determination and analysis, genotyping [Tzvetkov 2008]; TPH1, genotyping in Korean population with major depressive disorder patients, overview [Ham 2007]; wild-type and missense mutants from vector pETM41 for 6 x His-MBP-TPH2 expression in Escherichia coli BL21-Codon Plus (DE3)-RIPL cells, and vector pcDNA5/FRT, for expression in a cell free expression system and in HEK-293 cells. Rabbit reticulocyte lysate used to express TPH2 wild-type and missense variants [McKinney 2009]; catalytic domain of TPH1 (DELTA1-99 TPH1 DELTA414-444) amplified, the cTPH/NdeI/XhoI gene cloned into the pET26 vector, expressed in Escherichia coli BL21(DE3) cells [Windahl 2009]; catalytic domain of TPH2 (DELTA1-145 TPH2 DELTA460-490) amplified, the cTPH/NdeI/XhoI gene cloned into the pET26 vector, expressed in Escherichia coli BL21(DE3) cells [Windahl 2009]; a His-tagged version and a maltose binding protein-fusion protein are expressed in Escherichia coli [Calvo 2010]; expressed in Escherichia coli BL21(DE3) cells [Zhang 2016, Tidemand 2016]; expressed in Escherichia coli BL21 Rosetta (DE3) cells [Petrassi 2017]

Enzyme: EC 1.14.16.4: tryptophan 5-monooxygenase.

References:
[Hosoda 1977] Hosoda, S.; Nakamura, W.; Takatsuki, K. Properties of tryptophan hydroxylase from human carcinoid tumor (1977), Biochim. Biophys. Acta, 482, 27-34.
[Kowlessur 1999] Kowlessur, D.; Kaufman, S. Cloning and expression of recombinant human pineal tryptophan hydroxylase in Escherichia coli: purification and characterization of the cloned enzyme (1999), Biochim. Biophys. Acta, 1434, 317-330.
[McKinney 2001] McKinney, J.; Teigen, K.; Froystein, N.A.; Salauen, C.; Knappskog, P.M.; Haavik, J.; Martinez, A. Conformation of the substrate and pterin cofactor bound to human tryptophan hydroxylase. Important role of Phe313 in substrate specificity (2001), Biochemistry, 40, 15591-15601.
[Martinez 2001] Martinez, A.; Knappskog, P.M.; Haavik, J. A structural approach into human tryptophan hydroxylase and its implications for the regulation of serotonin biosynthesis (2001), Curr. Med. Chem., 8, 1077-1091.
[Daubner 2002] Daubner, S.C.; Moran, G.R.; Fitzpatrick, P.F. Role of tryptophan hydroxylase Phe313 in determining substrate specificity (2002), Biochem. Biophys. Res. Commun., 292, 639-641.
[Walther 2003a] Walther, D.J.; Bader, M. A unique central tryptophan hydroxylase isoform (2003), Biochem. Pharmacol., 66, 1673-1680.
[Wang 2002] Wang, L.; Erlandsen, H.; Haavik, J.; Knappskog, P.M.; Stevens, R.C. Three-dimensional structure of human tryptophan hydroxylase and its implications for the biosynthesis of the neutrotransmitters serotonin and melatonin (2002), Biochemistry, 41, 12569-12574.
[Slominski 2003] Slominski, A.; Pisarchik, A.; Johansson, O.; Jing, C.; Semak, I.; Slugocki, G.; Wortsman, J. Tryptophan hydroxylase expression in human skin cells (2003), Biochim. Biophys. Acta, 1639, 80-86.
[McKinney 2005] McKinney, J.; Knappskog, P.M.; Haavik, J. Different properties of the central and peripheral forms of human tryptophan hydroxylase (2005), J. Neurochem., 92, 311-320.
[McKinney 2004] McKinney, J.; Knappskog, P.M.; Pereira, J.; Ekern, T.; Toska, K.; Kuitert, B.B.; Levine, D.; Gronenborn, A.M.; Martinez, A.; Haavik, J. Expression and purification of human tryptophan hydroxylase from Escherichia coli and Pichia pastoris (2004), Protein Expr. Purif., 33, 185-194.
[Hasegawa 2005] Hasegawa, H.; Ichiyama, A. Distinctive iron requirement of tryptophan 5-monooxygenase: TPH1 requires dissociable ferrous iron (2005), Biochem. Biophys. Res. Commun., 338, 277-284.
[Zhang 2006] Zhang, X.; Beaulieu, J.M.; Gainetdinov, R.R.; Caron, M.G. Functional polymorphisms of the brain serotonin synthesizing enzyme tryptophan hydroxylase-2 (2006), Cell. Mol. Life Sci., 63, 6-11.
[Winge 2007] Winge, I.; McKinney, J.A.; Knappskog, P.M.; Haavik, J. Characterization of wild-type and mutant forms of human tryptophan hydroxylase 2 (2007), J. Neurochem., 100, 1648-1657.
[Ogawa 2006] Ogawa, S.; Ichinose, H. Effect of metals and phenylalanine on the activity of human tryptophan hydroxylase-2: comparison with that on tyrosine hydroxylase activity (2006), Neurosci. Lett., 401, 261-265.
[Hong 2007] Hong, K.W.; Sugawara, Y.; Hasegawa, H.; Hayasaka, I.; Hashimoto, R.; Ito, S.; Inoue-Murayama, M. A new gain-of-function allele in chimpanzee tryptophan hydroxylase 2 and the comparison of its enzyme activity with that in humans and rats (2007), Neurosci. Lett., 412, 195-200.
[Gacek 2008] Gacek, P.; Conner, T.S.; Tennen, H.; Kranzler, H.R.; Covault, J. Tryptophan hydroxylase 2 gene and alcohol use among college students (2008), Addict. Biol., 13, 440-448.
[Wilson 2008] Wilson, S.T.; Stanley, B.; Brent, D.A.; Oquendo, M.A.; Huang, Y.Y.; Mann, J.J. The tryptophan hydroxylase-1 A218C polymorphism is associated with diagnosis, but not suicidal behavior, in borderline personality disorder (2008), Am. J. Med. Genet., 150B, 202-208.
[Lin 2007] Lin, Y.M.; Chao, S.C.; Chen, T.M.; Lai, T.J.; Chen, J.S.; Sun, H.S. Association of functional polymorphisms of the human tryptophan hydroxylase 2 gene with risk for bipolar disorder in Han Chinese (2007), Arch. Gen. Psychiatry, 64, 1015-1024.
[Winge 2008] Winge, I.; McKinney, J.A.; Ying, M.; DSantos, C.S.; Kleppe, R.; Knappskog, P.M.; Haavik, J. Activation and stabilization of human tryptophan hydroxylase 2 by phosphorylation and 14-3-3 binding (2008), Biochem. J., 410, 195-204.
[Scheuch 2007] Scheuch, K.; Lautenschlager, M.; Grohmann, M.; Stahlberg, S.; Kirchheiner, J.; Zill, P.; Heinz, A.; Walther, D.J.; Priller, J. Characterization of a functional promoter polymorphism of the human tryptophan hydroxylase 2 gene in serotonergic raphe neurons (2007), Biol. Psychiatry, 62, 1288-1294.
[Lopez de Lara 2007] Lopez de Lara, C.; Brezo, J.; Rouleau, G.; Lesage, A.; Dumont, M.; Alda, M.; Benkelfat, C.; Turecki, G. Effect of tryptophan hydroxylase-2 gene variants on suicide risk in major depression (2007), Biol. Psychiatry, 62, 72-80.
[Reuter 2008] Reuter, M.; Esslinger, C.; Montag, C.; Lis, S.; Gallhofer, B.; Kirsch, P. A functional variant of the tryptophan hydroxylase 2 gene impacts working memory: A genetic imaging study (2008), Biol. Psychol., 79, 111-117.
[Canli 2008] Canli, T.; Congdon, E.; Todd Constable, R.; Lesch, K.P. Additive effects of serotonin transporter and tryptophan hydroxylase-2 gene variation on neural correlates of affective processing (2008), Biol. Psychol., 79, 118-125.
[Cichon 2008] Cichon, S.; Winge, I.; Mattheisen, M.; Georgi, A.; Karpushova, A.; Freudenberg, J.; Freudenberg-Hua, Y.; Babadjanova, G.; Van Den Bogaert, A.; Abramova, L.I.; Kapiletti, S.; Knappskog, P.M.; McKinney, J.; Maier, W.; Jamra, R.A.; Schulze, T.G.; Schumacher, J.; Propping, P.; Rietschel, M.; Haavik, J. Brain-specific tryptophan hydroxylase 2 (TPH2): a functional Pro206Ser substitution and variation in the 5'-region are associated with bipolar affective disorder (2008), Hum. Mol. Genet., 17, 87-97.
[Gizatullin 2008] Gizatullin, R.; Zaboli, G.; Joensson, E.G.; Asberg, M.; Leopardi, R. The tryptophan hydroxylase (TPH) 2 gene unlike TPH-1 exhibits no association with stress-induced depression (2008), J. Affect. Disord., 107, 175-179.
[Porter 2008] Porter, R.J.; Mulder, R.T.; Joyce, P.R.; Miller, A.L.; Kennedy, M. Tryptophan hydroxylase gene (TPH1) and peripheral tryptophan levels in depression (2008), J. Affect. Disord., 109, 209-212.
[Patel 2007] Patel, P.D.; Bochar, D.A.; Turner, D.L.; Meng, F.; Mueller, H.M.; Pontrello, C.G. Regulation of tryptophan hydroxylase-2 gene expression by a bipartite RE-1 silencer of transcription/neuron restrictive silencing factor (REST/NRSF) binding motif (2007), J. Biol. Chem., 282, 26717-26724.
[Murphy 2008] Murphy, K.L.; Zhang, X.; Gainetdinov, R.R.; Beaulieu, J.M.; Caron, M.G. A regulatory domain in the N terminus of tryptophan hydroxylase 2 controls enzyme expression (2008), J. Biol. Chem., 283, 13216-13224.
[Reuter 2007] Reuter, M.; Ott, U.; Vaitl, D.; Hennig, J. Impaired executive control is associated with a variation in the promoter region of the tryptophan hydroxylase 2 gene (2007), J. Cogn. Neurosci., 19, 401-408.
[Tenner 2007] Tenner, K.; Walther, D.; Bader, M. Influence of human tryptophan hydroxylase 2 N- and C-terminus on enzymatic activity and oligomerization (2007), J. Neurochem., 102, 1887-1894.
[Kuhn 2007] Kuhn, D.M.; Sakowski, S.A.; Geddes, T.J.; Wilkerson, C.; Haycock, J.W. Phosphorylation and activation of tryptophan hydroxylase 2: identification of serine-19 as the substrate site for calcium, calmodulin-dependent protein kinase II (2007), J. Neurochem., 103, 1567-1573.
[Lenicov 2007] Lenicov, F.R.; Lemonde, S.; Czesak, M.; Mosher, T.M.; Albert, P.R. Cell-type specific induction of tryptophan hydroxylase-2 transcription by calcium mobilization (2007), J. Neurochem., 103, 2047-2057.
[Nakamura 2007] Nakamura, K.; Hasegawa, H. Developmental role of tryptophan hydroxylase in the nervous system (2007), Mol. Neurobiol., 35, 45-54.
[Lim 2007] Lim, J.E.; Pinsonneault, J.; Sadee, W.; Saffen, D. Tryptophan hydroxylase 2 (TPH2) haplotypes predict levels of TPH2 mRNA expression in human pons (2007), Mol. Psychiatry, 12, 491-501.
[Clark 2008] Clark, J.A.; Flick, R.B.; Pai, L.Y.; Szalayova, I.; Key, S.; Conley, R.K.; Deutch, A.Y.; Hutson, P.H.; Mezey, E. Glucocorticoid modulation of tryptophan hydroxylase-2 protein in raphe nuclei and 5-hydroxytryptophan concentrations in frontal cortex of C57/Bl6 mice (2008), Mol. Psychiatry, 13, 498-506.
[Bach-Mizrachi 2008] Bach-Mizrachi, H.; Underwood, M.D.; Tin, A.; Ellis, S.P.; Mann, J.J.; Arango, V. Elevated expression of tryptophan hydroxylase-2 mRNA at the neuronal level in the dorsal and median raphe nuclei of depressed suicides (2008), Mol. Psychiatry, 13, 507-13, 465.
[Haghighi 2008] Haghighi, F.; Bach-Mizrachi, H.; Huang, Y.Y.; Arango, V.; Shi, S.; Dwork, A.J.; Rosoklija, G.; Sheng, H.T.; Morozova, I.; Ju, J.; Russo, J.J.; Mann, J.J. Genetic architecture of the human tryptophan hydroxylase 2 gene: existence of neural isoforms and relevance for major depression (2008), Mol. Psychiatry, 13, 813-820.
[Zill 2007] Zill, P.; Preuss, U.W.; Koller, G.; Bondy, B.; Soyka, M. SNP- and haplotype analysis of the tryptophan hydroxylase 2 gene in alcohol-dependent patients and alcohol-related suicide (2007), Neuropsychopharmacology, 32, 1687-1694.
[Watanabe 2007] Watanabe, Y.; Nunokawa, A.; Kaneko, N.; Someya, T. The tryptophan hydroxylase 1 (TPH1) gene and risk of schizophrenia: a moderate-scale case-control study and meta-analysis (2007), Neurosci. Res., 59, 322-326.
[Tzvetkov 2008] Tzvetkov, M.V.; Brockmoeller, J.; Roots, I.; Kirchheiner, J. Common genetic variations in human brain-specific tryptophan hydroxylase-2 and response to antidepressant treatment (2008), Pharmacogenet. Genomics, 18, 495-506.
[Ham 2007] Ham, B.; Lee, B.; Paik, J.; Kang, R.; Choi, M.; Choi, I.; Lee, M. Association between the tryptophan hydroxylase-1 gene A218C polymorphism and citalopram antidepressant response in a Korean population (2007), Prog. Neuropsychopharmacol. Biol. Psychiatry, 31, 104-107.
[Jin 2009] Jin, H.; Cianchetta, G.; Devasagayaraj, A.; Gu, K.; Marinelli, B.; Samala, L.; Scott, S.; Stouch, T.; Tunoori, A.; Wang, Y.; Zang, Y.; Zhang, C.; David Kimball, S.; Main, A.J.; Ding, Z.M.; Sun, W.; Yang, Q.; Yu, X.Q.; Powell, D.R.; Wilson, A.; Liu, Q.; Shi, Z.C. Substituted 3-(4-(1,3,5-triazin-2-yl)-phenyl)-2-aminopropanoic acids as novel tryptophan hydroxylase inhibitors (2009), Bioorg. Med. Chem. Lett., 19, 5229-5232.
[McKinney 2009] McKinney, J.A.; Turel, B.; Winge, I.; Knappskog, P.M.; Haavik, J. Functional properties of missense variants of human tryptophan hydroxylase 2 (2009), Hum. Mutat., 30, 787-794.
[Windahl 2009] Windahl, M.; Boesen, J.; Karlsen, P.; Christensen, H. Expression, purification and enzymatic characterization of the catalytic domains of human tryptophan hydroxylase isoforms (2009), Protein J., 28, 400-406.
[Calvo 2010] Calvo, A.C.; Scherer, T.; Pey, A.L.; Ying, M.; Winge, I.; McKinney, J.; Haavik, J.; Thoeny, B.; Martinez, A. Effect of pharmacological chaperones on brain tyrosine hydroxylase and tryptophan hydroxylase 2 (2010), J. Neurochem., 114, 853-863.
[Matthes 2010] Matthes, S.; Mosienko, V.; Bashammakh, S.; Alenina, N.; Bader, M. Tryptophan hydroxylase as novel target for the treatment of depressive disorders (2010), Pharmacology, 85, 95-109.
[Zhang 2016] Zhang, S.; Hinck, C.S.; Fitzpatrick, P.F. The regulatory domain of human tryptophan hydroxylase 1 forms a stable dimer (2016), Biochem. Biophys. Res. Commun., 476, 457-461 .
[Laurent 2017] Laurent, L.; Deroy, K.; St-Pierre, J.; Cote, F.; Sanderson, J.T.; Vaillancourt, C. Human placenta expresses both peripheral and neuronal isoform of tryptophan hydroxylase (2017), Biochimie, 140, 159-165 .
[Tidemand 2016] Tidemand, K.; Christensen, H.; Hoeck, N.; Harris, P.; Boesen, J.; Peters, G. Stabilization of tryptophan hydroxylase 2 by L-phenylalanine-induced dimerization (2016), FEBS Open Bio, 6, 987-999 .
[Petrassi 2017] Petrassi, M.; Barber, R.; Be, C.; Beach, S.; Cox, B.; DSouza, A.M.; Duggan, N.; Hussey, M.; Fox, R.; Hunt, P.; Jarai, G.; Kosaka, T.; Oakley, P.; Patel, V.; Press, N.; Rowlands, D.; Scheufler, C.; Schmidt, O.; Srinivas, H.; Turner, M.; Turner, R.; Westwick, J.; Wolfreys, A.; Pathan, N.; Watson, S.; Thomas, M. Identification of a novel allosteric inhibitory site on tryptophan hydroxylase 1 enabling unprecedented selectivity over all related hydroxylases (2017), Front. Pharmacol., 8, 240 .
[Coyle 2016] Coyle, D.; Murphy, J.M.; Doyle, B.; ODonnell, A.M.; Gillick, J.; Puri, P. Altered tryptophan hydroxylase 2 expression in enteric serotonergic nerves in Hirschsprungs-associated enterocolitis (2016), World J. Gastroenterol., 22, 4662-4672 .